Possible Homo sapiens genes, matched automatically to the figure's text: IL6, SRC, STAT3

Caption: IL-6 signaling pathway and inhibitory agents. IL-6 binds to mIL-6R (①) or sIL-6R (②), which triggers the dimerization of transmembrane gp130, followed by the activation of JAK which induces intracellular signaling including MAPK and STAT signaling pathways, and the activation of the SRC family kinase (YES, SRC), with the YES-associated protein signaling pathway subsequently induced. Three types of antibodies have been applied clinically against IL-6 signaling including anti-IL-6 (siltuximab), anti-IL-6R (tocilizumab, sarilumab), and anti-JAK (baricitinib, ruxolitinib) monoclonal antibodies.
Paper: Current Evidence of Interleukin-6 Signaling Inhibitors in Patients With COVID-19: A Systematic Review and Meta-Analysis. Qi Han, et al. Front Pharmacol. 2020;11:615972. PMC7769953, F1
Pathway figure: IL-6 signaling pathway and inhibitory agents
